Reactions of EC class 4.7.1 outside named pathways (BKMS-react)

1. alpha-D-ribose 1-methylphosphonate 5-phosphate = alpha-D-ribose 1,2-cyclic-phosphate 5-phosphate + methane
   enzyme: alpha-D-ribose 1-methylphosphonate 5-phosphate C-P-lyase (EC 4.7.1.1)
   note: natural substrates
   ids: BRENDA BS422762
2. alpha-D-ribose 1-methylphosphonate 5-phosphate + S-adenosyl-L-methionine + reduced electron acceptor = alpha-D-ribose 1,2-cyclic phosphate 5-phosphate + methane + L-methionine + 5'-deoxyadenosine + oxidized electron acceptor
   enzyme: alpha-D-ribose 1-methylphosphonate 5-phosphate C-P-lyase (EC 4.7.1.1)
   note: natural substrates, generic
   ids: BRENDA BR50481